Camk2a (calcium/calmodulin-dependent protein kinase II alpha)
Mus musculus, PhosphoSitePlus regulatory sites

Protein type: EC 2.7.11.17; KINASE; Kinase, protein; Protein kinase, CAMK; Protein kinase, Ser/Thr (non-receptor)
UniProt: P11798

Modified sites with a known effect (5):
- T253 phosphorylation: DLINKMLtINPSKRI | domain Pkinase | function: enzymatic activity, induced | note: ischemia/excitotoxicity induced cell death | PMID 28065796
- T286 phosphorylation: SCMHRQEtVDCLKKF | function: activity, induced; molecular association, regulation; intracellular localization; protein conformation; phosphorylation; enzymatic activity, induced | process: neural plasticity; apoptosis, induced; signaling pathway regulation; cell growth, altered | protein binding: NMDAR1 (induced); Calmodulin (induced); NMDAR2B (induced) | note: induces cardiac fibrosis | PMID 12379661; 12408850; 18550767; 19004831; 19081380; 20381470; 21343908; 21627991; 22025701; 23467346; 23502535; 24038144; 24498331; 24812278; 28636948; 33064361; 33793303; 33853773; 35872016; 37648853; 37672577; 37878694; 37983238
- T305 phosphorylation: KLKGAILtTMLATRN | function: molecular association, regulation; enzymatic activity, inhibited; intracellular localization; phosphorylation | process: neural plasticity | protein binding: NMDAR2B (disrupted); Calmodulin (disrupted) | note: regulates phosphorylation at T286 and of GluA1 at S831 | PMID 12408851; 28636948; 33064361; 33853773
- T306 phosphorylation: LKGAILTtMLATRNF | function: molecular association, regulation; enzymatic activity, inhibited; intracellular localization; phosphorylation | process: neural plasticity | protein binding: NMDAR2B (disrupted); Calmodulin (disrupted) | note: regulates phosphorylation at T286 and of GluA1 at S831; inhibits phosphorylation at T286, regulates LTP, fear memory, spatial learning | PMID 12408851; 28636948; 33853773
- T337 phosphorylation: SSESTNTtIEDEDTK | function: molecular association, regulation; enzymatic activity, inhibited | protein binding: NMDAR2B (disrupted); Calmodulin (disrupted) | note: regulates LTP, fear memory, spatial learning | PMID 28636948
